References for The Retinol-binding protein (RBP) Family (TC 8.A.180)

Berry, D.C., S.M. O''Byrne, A.C. Vreeland, W.S. Blaner, and N. Noy. (2012). Cross talk between signaling and vitamin A transport by the retinol-binding protein receptor STRA6. Mol. Cell Biol. 32: 3164-3175.
Peterson, P.A. (1971). Studies on the interaction between prealbumin, retinol-binding protein, and vitamin A. J. Biol. Chem. 246: 44-49.
Xiong, S., T. Qi, N. Gong, and C. Yang. (2021). Correlation and Diagnostic Value of Serum RBP4 and sRAGE and the Condition of Patients with Chronic Kidney Disease. Evid Based Complement Alternat Med 2021: 6166528.